BAZ2A: innate immunity interactions
Curated in InnateDB. Organism: Homo sapiens.

BAZ2A interacts with EGR1 (physical association; BAZ2A dna). chromatin immunoprecipitation assay, prostate cancer cell line, PMID 19032775